A KEGG ortholog group

Pathways:
mRNA surveillance pathway (map03015)
Tight junction (map04530)

Functional classification:
KEGG Orthology (KO) > Brite Hierarchies > Protein families: genetic information processing > Transcription machinery
KEGG Orthology (KO) > Brite Hierarchies > Protein families: genetic information processing > Messenger RNA biogenesis
Transcription machinery > Eukaryotic type > RNA polymerase II system > Other transcription-related factors > Transcription termination factor
Messenger RNA biogenesis > Eukaryotic type > mRNA processing factors > 3' end processing > Cleavage stimulation factor (CSTF) complex
Messenger RNA biogenesis > Eukaryotic type > mRNA processing factors > 3' end processing > U7-dependent histone pre-mRNA processing factors

Name of this ortholog: symplekin
KEGG ortholog K06100
Symbol: SYMPK

Genes in model organisms:
Homo sapiens (human): SYMPK
Mus musculus (house mouse): Sympk
Drosophila melanogaster (fruit fly): Sym
Caenorhabditis elegans (nematode): symk-1
Saccharomyces cerevisiae (budding yeast): PTA1
Arabidopsis thaliana (thale cress): AT1G27595, ESP4
Rattus norvegicus (rat): Sympk
Danio rerio (zebrafish): sympk
Schizosaccharomyces pombe (fission yeast): pta1
Oryza sativa japonica (Japanese rice): 4323885, 4344390

References:
Kolev NG and Steitz JA. Symplekin and multiple other polyadenylation factors participate in 3'-end maturation of histone mRNAs. Genes Dev 19:2583-92 (2005) doi:10.1101/gad.1371105
Keon BH et al. Symplekin, a novel type of tight junction plaque protein. J Cell Biol 134:1003-18 (1996) PMID:8769423
